MNXR191120: L-histidine ammonia-lyase (urocanate-forming)

Reaction: L-histidine (MNXM1107769) = trans-urocanate (MNXM1108290) + NH4(+) (MNXM729302)
Mass and charge balanced.
Compounds:
- L-histidine (MNXM1107769; chebi:57595), C6H9N3O2, charge 0, SMILES [NH3+][C@@H](CC1=CNC=N1)C(=O)[O-]
- trans-urocanate (MNXM1108290; chebi:17771), C6H5N2O2, charge -1, SMILES O=C([O-])/C=C/C1=CNC=N1
- NH4(+) (MNXM729302; chebi:28938), H4N, charge 1, SMILES [H][N+]([H])([H])[H]
EC numbers: 4.3.1.3 (histidine ammonia-lyase)

The same reaction in each source database:
- KEGG R01168 (L-histidine ammonia-lyase (urocanate-forming)): L-Histidine <=> Urocanate + Ammonia
- MetaCyc HISTIDINE-AMMONIA-LYASE-RXN: L-histidine => ammonium + urocanate
- Rhea 21232: L-histidine = trans-urocanate + NH4(+)
- SABIO-RK 11319: Histidine = NH3 + Urocanate
- SABIO-RK 1406: L-Histidine = NH3 + Urocanate
- ModelSEED rxn00867 (L-histidine ammonia-lyase (urocanate-forming); L-Histidine ammonia-lyase; L-histidine ammonia-lyase; R01168; histidase; histidase_r; histidinase; histidine alpha-deaminase; histidine ammonia-lyase): L-Histidine = NH3 + Urocanate
- ModelSEED rxn30486 (histidase; HISD1i; L-Histidine ammonia-lyase; L-histidine ammonia-lyase; L-histidine ammonia-lyase (urocanate-forming); histidase_r; histidinase; histidine alpha-deaminase; histidine ammonia-lyase): L-Histidine = NH3 + Urocanate
- VMH HISD: L-histidine => Ammonium + Urocanate
